Transport systems of one family in the Transporter Classification Database (β-Barrel Porins).

Putative porin
  Example: Putative porin of Chlorobium limicola [Chlorobi]
  Substrates: molecule
  Protein: B3EDW4 - Putative uncharacterized protein - Chlorobium limicola (strain DSM 245 / NBRC 103803) - 1 TMS

Putative porin
  Example: Putative porin of Pseudomonas fluorescens [γ-Proteobacteria]
  Substrates: molecule
  Protein: B1JCP3 - Putative uncharacterized protein - Pseudomonas putida (strain W619)

Putative porin
  Example: Putative porin of Pseudomonas fluorescens [γ-Proteobacteria]
  Substrates: molecule
  Protein: C3K139 - Putative uncharacterized protein - Pseudomonas fluorescens (strain SBW25) - 1 TMS

Putative porin
  Example: Putative porin of Thiobacillus denitrificans [β-Proteobacteria]
  Substrates: molecule
  Protein: Q3SLU2 - Putative uncharacterized protein - Thiobacillus denitrificans (strain ATCC 25259) - 1 TMS

Putative porin
  Example: Putative porin of Pseudomonas fluorescens [γ-Proteobacteria]
  Substrates: molecule
  Protein: J2F862 - Uncharacterized protein - Pseudomonas fluorescens Q2-87 - 1 TMS

Putative porin
  Example: Putative porin of Opitutaceae bacterium [Verrucomicrobia]
  Substrates: molecule
  Protein: I6APF4 - Uncharacterized protein - Opitutaceae bacterium TAV1

Putative porin
  Example: Putative porin of Achromobacter xylosoxidans [β-Proteobacteria]
  Substrates: molecule
  Protein: F7STR2 - Putative uncharacterized protein - Achromobacter xylosoxidans AXX-A - 1 TMS

Putative porin
  Example: Putative porin of Rhodopseudomonas palustris [α-Proteobacteria]
  Substrates: molecule
  Protein: Q07KZ2 - Putative uncharacterized protein - Rhodopseudomonas palustris (strain BisA53) - 1 TMS

Porin of 408 aas
  Example: Porin of Lentisphaera araneosa [Lentisphaerae]
  Substrates: molecule
  Protein: A6DTR9 - Uncharacterized protein - Lentisphaera araneosa HTCC2155

Together, these records describe The Putative Bacterial Porin (PBP) Family (TC 1.B.62).